Reaction catalysed:
- propane-1,2-diol 1-phosphate + NAD(+) = hydroxyacetone phosphate + NADH + H(+)
Rhea reactions: propane-1,2-diol 1-phosphate + NAD(+) = hydroxyacetone phosphate + NADH + H(+) (RHEA:21584)

This is EC 1.1.1.7, propanediol-phosphate dehydrogenase.
Class: Oxidoreductases (EC 1.-.-.-) > Acting on the CH-OH group of donors (EC 1.1.-.-) > With NAD(+) or NADP(+) as acceptor (EC 1.1.1.-)
